GPA1 (SGD:S000001047)
Organism: Saccharomyces cerevisiae S288C
Type: Gene Ontology causal activity model

Annotated activities:
- GPA1 has G-protein beta-subunit binding; input STE4 [PMID 8417317]
- GPA1 has GTPase activity [PMID 11394869, PMID 1900495]
- GPA1 acts in karyogamy involved in conjugation with cellular fusion [PMID 19386762]
- GPA1 acts in nuclear migration involved in conjugation with cellular fusion [PMID 19386762]
Other statements:
- GPA1 (located in cytosol) [PMID 26928762]
- GPA1 (located in endosome) [PMID 16839886]
- GPA1 (located in plasma membrane) [PMID 8756677]
- GPA1 (part of heterotrimeric G-protein complex) [PMID 11394869]
- GPA1 (part of heterotrimeric G-protein complex) [PMID 2105453]